Cyp2c37 (Cytochrome P450 2C37, P56654), Mus musculus

Lipid metabolism enzyme curated in SwissLipids (SLP:000001671). Curated reactions: 1.

1. 1 O2 + 1 (5Z,8Z,11Z,14Z)-eicosatetraenoate + 1 FMNH2 => 1 FMN + 1 H+ + 1 12-hydroxy-(5Z,8Z,10E,14Z)-eicosatetraenoate + 1 H2O (RHEA:51485)